Branched-chain-amino-acid aminotransferase (ilvE, PA5013); also called BCAT, Transaminase B

Organism: Pseudomonas aeruginosa PAO1
General function: Involved in catalytic activity
Specific function: Acts on leucine, isoleucine and valine

Pathways
Glucosinolate biosynthesis (pae00966); Metabolic pathways (pae01100); Pantothenate and CoA biosynthesis (pae00770); Phenylalanine metabolism (pae00360); Valine, leucine and isoleucine biosynthesis (pae00290); Valine, leucine and isoleucine degradation (pae00280)

Reactions
3-Methyl-2-oxovaleric acid + L-Glutamic acid + L-Glutamate => Oxoglutaric acid + L-Valine
3-Methyl-2-oxovaleric acid + L-Glutamic acid + L-Glutamate => Oxoglutaric acid + L-Isoleucine

Metabolites
2-Keto-3-methyl-valerate; 3-Methyl-2-oxovaleric acid; a-Ketoisovaleric acid; alpha-Ketoglutarate; alpha-Ketoisovaleric acid; Isovaleric acid; Ketoleucine; L-Glutamate; L-Isoleucine; L-Leucine; L-Phenylalanine; L-Valine; Oxoglutaric acid; Phenylpyruvic acid

Gene Ontology
Function: branched-chain-amino-acid transaminase activity; catalytic activity; transaminase activity; transferase activity; transferase activity, transferring nitrogenous groups
Process: branched chain family amino acid metabolic process; cellular amino acid and derivative metabolic process; cellular amino acid metabolic process; cellular metabolic process; metabolic process